A compound

## Properties
- Formula: C21H26O5
- Exact mass: 358.178
- Mol weight: 358.4281

This compound is 9,10-Dihydrokadsurenone.
KEGG compound C11053

## Cross-references
- PubChem: 13235
- ChEBI: 2328
- NIKKAJI: J2.788.446F
